Candidate Homo sapiens genes, from OCR of the figure and alias matching: STAR, CYP11A1, CYP17A1, AKR1C3, AKR1C2
Candidate Mus musculus genes, from OCR of the figure and alias matching: Star, Cyp11a1, Cyp17a1, Hsd3b

Caption: Three potential pathways currently exist and function in CRPC that may confer increased levels of androgen biosynthesis within the tumor through the sequential actions of steroidogenic enzymes that are normally active in the testes and adrenal glands. Cholesterol is converted to pregnenolone by the action of STAR and CYP11A1. In the front-door (canonical or classical) pathway (greyish green), characterized by the necessity of testosterone (T) as an essential precursor that generate DHT, pregnenolone is converted to dehydroepiandrosterone (DHEA) by the sequential hydroxylase and lyase activity of CYP17A1. DHEA (from intrinsic or adrenal) is then acted on by HSD3B to yield androstenedione or by HSD17B3 (or AKR1C3) to yield androstenediol, which are subsequently converted to T, followed by its 5α-reduction to dihydrotestosterone (DHT) by 5α-reductases (SRD5As). On the other hand, the backdoor pathways refer to use of distinct substrates and enzymatic reactions to synthesize DHT bypassing T as intermediate. In the primary backdoor pathway (pink), the progesterone intermediates are 5α- and 3α-reduced by SRD5As and AKR1C2 before the lyase activity of CYP17A1, forming the androsterone and then to androstanediol by HSD17Bs (or AKR1C3) to generate DHT. In the secondary backdoor (5α-Adione) pathway (yellow), androstenedione as produced in the classical pathway is converted to 5α-androstenedione (5α-Adione) by SRD5As instead of conversion to T, and then to DHT by HSD17Bs (or AKR1C3). The necessary steroidogenic enzymes (gene names) catalyzing different steps of androgen biosynthesis are colour-coded across the three pathways. (STAR = steroidogenic acute regulatory protein; CYP11A1 = cholesterol side-chain cleavage enzyme; CYP17A1 = steroid 17α-monooxygenase; AKR1C3 = aldo-keto reductase 1C3; HSD17Bs = 17B-hydroxysteroid dehydrogenases; HSD3Bs = 3β-hydroxysteroid dehydrogenases; SRD5As = steroid 5α-reductase; AKR1C2 = aldo-keto reductase 1C2.).
Paper: Orphan nuclear receptors as regulators of intratumoral androgen biosynthesis in castration-resistant prostate cancer. Jianfu Zhou, et al. Oncogene. 2021;40(15):2625-2634. PMC8049868, F1
Pathway figure: Recognized pathways of androgen biosynthesis in prostate cancer
